Compound: Decylubiquinol
KEGG compound C15495
Also called: 6-Decylubiquinol; 2-Decyl-5,6-dimethoxy-3-methyl-1,4-benzenediol

Properties:
* Formula: C19H32O4
* Exact mass: 324.2301
* Mol weight: 324.45

Reactions:
* 2 Thiosulfate + Decylubiquinone <=> Tetrathionate + Decylubiquinol (R07177, EC 1.8.5.2)

Cross-references:
* PubChem: 17396487
* ChEBI: 52021
* J-GLOBAL: J787.059K
